Relations of Homo sapiens XPR1 in Comparative Toxicogenomics Database, through Pathway Commons
This database curates links between chemicals and genes. Its gene-to-gene pairs are inferred by rule, often only because both genes are linked to the same chemical, so the cited papers may not show a direct effect.

XPR1 catalyses a step that follows the step catalysed by ALPL [PMID 18500657, 25938945]; FGF23 [PMID 11956156, 12851820, 14988389, 15613425, 15827108, 15838626 and 7 more]; KL [PMID 17710231, 25938945]; PHEX [PMID 16011465, 25938945].
XPR1 has its state changed by AQP7 [PMID 11972053, 32406909]; AQP9 [PMID 11972053, 19341753, 32406909]; AS3MT [PMID 28537708, 32406909]; CTSL [PMID 23968587, 32406909]; GSTO1 [PMID 16930657, 32406909]; PNP [PMID 12928150, 19248796, 32406909]; SLCO1B1 [PMID 16479312, 32406909].
XPR1 is affected by (-)-epigallocatechin 3-gallate [PMID 22079256]; FR900359 [PMID 37730182]; Lactic Acid [PMID 30851411]; N(alpha)-methyl-L-tryptophan [PMID 31054353]; Salinomycin [PMID 19682730]; all-trans-retinoic acid [PMID 23724009]; aristolochic acid A [PMID 33212167]; arsenite(3-) [PMID 32406909]; benzo[a]pyrene [PMID 20064835, 26001963]; benzo[e]pyrene [PMID 30157460]; bisphenol A [PMID 29097150, 29275510, 30816183, 34947998]; caffeine [PMID 35688186]; cisplatin [PMID 27594783]; coumarin [PMID 35688186]; glycidyl methacrylate [PMID 36641056]; ivermectin [PMID 32959892]; methapyrilene [PMID 30157460]; methylmercury chloride [PMID 28001369]; paracetamol [PMID 21420995, 26690555, 33387578]; potassium chromate [PMID 22079256]; sunitinib [PMID 31533062]; trichostatin A [PMID 28542535]; triclosan [PMID 30510588]; valproic acid [PMID 15901671, 23179753, 25979313, 27188386, 28001369, 29154799].
XPR1 is in a complex with G3BP1.